glycosaminoglycan-protein linkage region biosynthesis

Source: MetaCyc pathway diagram

Processes:
1. UDP-α-D-xylose + a [protein]-L-serine => UDP + H+ + a 3-O-(β-D-xylosyl)-L-seryl-[protein]
   catalysed by: XT-I [endoplasmic reticulum membrane] (inhibited by heparin [endoplasmic reticulum membrane]); XT-II
2. UDP-α-D-galactose + a 3-O-(β-D-xylosyl)-L-seryl-[protein] => a 3-O-[β-D-galactosyl-(1→4)-β-D-xylosyl]-L-seryl-[protein] + H+ + UDP
   catalysed by: XGPT [Golgi membrane]
3. UDP-α-D-galactose + a 3-O-[β-D-galactosyl-(1→4)-β-D-xylosyl]-L-seryl-[protein] => UDP + a 3-O-[β-D-galactosyl-(1→3)-β-D-galactosyl-(1→4)-β-D-xylosyl]-L-seryl-[protein] + H+
   catalysed by: β-1,3-galactosyltransferase 6 [Golgi membrane]
4. a 3-O-[β-D-galactosyl-(1→3)-β-D-galactosyl-(1→4)-β-D-xylosyl]-L-seryl-[protein] + UDP-α-D-glucuronate => a 3-O-[β-D-GlcA-(1→3)-β-D-Gal-(1→3)-β-D-Gal-(1→4)-β-D-Xyl]-L-seryl-[protein] + H+ + UDP
   catalysed by: galactosylgalactosylxylosylprotein 3-β-glucuronosyltransferase 1; galactosylgalactosylxylosylprotein 3-β-glucuronosyltransferase 3; galactosylgalactosylxylosylprotein 3-β-glucuronosyltransferase 2

Identifier: PWY-6557
